MIR27B (microRNA 27b)
Signalling relations curated in SPIKE. Organism: Homo sapiens.

Downstream: MIR27B inhibits (-) ST14. Luciferase activity assay [Wang 2009, PMID 19546220]
Downstream: MIR27B inhibits (-) PPARG. Luciferase activity assay [Karbiener 2009, PMID 19800867] [Jennewein 2010, PMID 20164187]
Downstream: MIR27B inhibits (-) MMP13. ELISA [Akhtar 2010, PMID 20131257]
Downstream: MIR27B inhibits (-) CYP1B1. Western blot [Tsuchiya 2006, PMID 16982751]